# NR3C1-YWHAH complex

Organism: Homo sapiens
Source: CORUM
Cell line: in vitro
Purification: two hybrid; gst pull down
Reference: PMID 9079630

Formation of the NR3C1-YWHAH complex is ligand-dependent.

Subunits (2):
- NR3C1 (nuclear receptor subfamily 3 group C member 1): Glucocorticoid receptor
- YWHAH (tyrosine 3-monooxygenase/tryptophan 5-monooxygenase activation protein eta): 14-3-3 protein eta

Synonyms: GR-14-3-3 protein eta complex
Functions: nucleus; positive regulation of DNA-templated transcription; cellular response to glucocorticoid stimulus
Drugs: Using luciferase reporter gene experiments in COS-7 cells, it was shown that dexamethasone increases the activity of the NR3C1-YWHAH complex (PMID: 9079630). For dexamethasone and triamcinolone acetonide it was shown that they increase the formation of the NR3C1-YWHAH complex.
